(3R)-hydroxy-(8Z,11Z)-tetradecadienoyl-CoA + NAD(+) = 3-oxo-(8Z,11Z)-tetradecadienoyl-CoA + NADH + H(+)
Rhea reaction RHEA:84831

Left side:
- (3R)-hydroxy-(8Z,11Z)-tetradecadienoyl-CoA [(3R,8Z,11Z)-3-hydroxytetradecadienoyl-CoA(4−)]: CHEBI:233802; formula C35H54N7O18P3S, charge -4; SMILES CC/C=C\C/C=C\CCCC[C@@H](O)CC(=O)SCCNC(=O)CCNC(=O)[C@H](O)C(C)(C)COP(=O)([O-])OP(=O)([O-])OC[C@H]1O[C@@H](n2cnc3c(N)ncnc32)[C@H](O)[C@@H]1OP(=O)([O-])[O-]
- NAD(+) [NAD(1−)]: CHEBI:57540; formula C21H26N7O14P2, charge -1; SMILES NC(=O)c1ccc[n+]([C@@H]2O[C@H](COP(=O)([O-])OP(=O)([O-])OC[C@H]3O[C@@H](n4cnc5c(N)ncnc54)[C@H](O)[C@@H]3O)[C@@H](O)[C@H]2O)c1
Right side:
- 3-oxo-(8Z,11Z)-tetradecadienoyl-CoA [3-oxo-(8Z,11Z)-tetradecadienoyl-CoA(4−)]: CHEBI:233803; formula C35H52N7O18P3S, charge -4; SMILES CC/C=C\C/C=C\CCCCC(=O)CC(=O)SCCNC(=O)CCNC(=O)[C@H](O)C(C)(C)COP(=O)([O-])OP(=O)([O-])OC[C@H]1O[C@@H](n2cnc3c(N)ncnc32)[C@H](O)[C@@H]1OP(=O)([O-])[O-]
- NADH [NADH(2−)]: CHEBI:57945; formula C21H27N7O14P2, charge -2; SMILES NC(=O)C1=CN([C@@H]2O[C@H](COP(=O)([O-])OP(=O)([O-])OC[C@H]3O[C@@H](n4cnc5c(N)ncnc54)[C@H](O)[C@@H]3O)[C@@H](O)[C@H]2O)C=CC1
- H(+) [hydron]: CHEBI:15378; formula H, charge 1; SMILES [H+]
Reaction SMILES (left to right): CC/C=C\C/C=C\CCCC[C@@H](O)CC(=O)SCCNC(=O)CCNC(=O)[C@H](O)C(C)(C)COP(=O)([O-])OP(=O)([O-])OC[C@H]1O[C@@H](N2C=NC3=C2N=CN=C3N)[C@H](O)[C@@H]1OP(=O)([O-])[O-].NC(=O)C1=CC=C[N+]([C@@H]2O[C@H](COP(=O)([O-])OP(=O)([O-])OC[C@H]3O[C@@H](N4C=NC5=C4N=CN=C5N)[C@H](O)[C@@H]3O)[C@@H](O)[C@H]2O)=C1>>CC/C=C\C/C=C\CCCCC(=O)CC(=O)SCCNC(=O)CCNC(=O)[C@H](O)C(C)(C)COP(=O)([O-])OP(=O)([O-])OC[C@H]1O[C@@H](N2C=NC3=C2N=CN=C3N)[C@H](O)[C@@H]1OP(=O)([O-])[O-].NC(=O)C1=CN([C@@H]2O[C@H](COP(=O)([O-])OP(=O)([O-])OC[C@H]3O[C@@H](N4C=NC5=C4N=CN=C5N)[C@H](O)[C@@H]3O)[C@@H](O)[C@H]2O)C=CC1.[H+]
Status: preliminary, chemically balanced.
Comment: Inferred from experimental evidence in parent RHEA:78935.
Specific form of: a long-chain (3R)-hydroxyacyl-CoA + NAD(+) = a long-chain 3-oxo-fatty acyl-CoA + NADH + H(+) (RHEA:78935)

Enzymes curated in Swiss-Prot (3 proteins, 3 organisms):
- Homo sapiens (Human): HSD17B4, Peroxisomal multifunctional enzyme type 2 (P51659; physiological direction left-to-right; curator inference; PMID:15060085)
- Mus musculus (Mouse): Hsd17b4, Peroxisomal multifunctional enzyme type 2 (P51660; physiological direction left-to-right; by similarity)
- Rattus norvegicus (Rat): Hsd17b4, Peroxisomal multifunctional enzyme type 2 (P97852; physiological direction left-to-right; by similarity)

Literature: PMID:35951481
